Practolol Action Pathway
Source: PathBank, through Pathway Commons. Organism: Homo sapiens.
These relations were computed from reaction records, so a cited paper may support only one of the underlying steps.

Network:
Each of ABCC8, ABCC9, KCNA5, KCND3, KCNE1, KCNE2, KCNH2, KCNIP2, KCNJ11, KCNJ2, KCNJ3, KCNJ4, KCNJ5, KCNJ8, KCNK1, KCNQ1 catalyses a step that precedes the step catalysed by ATP1A1, ATP1A2, ATP1A3, ATP1A4, ATP1B1, ATP1B2, ATP1B3, FXYD2 [PMID 2430951, 2477373, 2559024, 2838329, 8798450, 8918259 and 64 more]; HCN4.
Each of ALG10B, SNTA1, SNTB1, SNTB2 catalyses a step that precedes the step catalysed by ATP1A1, ATP1A2, ATP1A3, ATP1A4, ATP1B1, ATP1B2, ATP1B3, FXYD2, HCN4.
Each of ATP1A1, ATP1A2, ATP1A3, ATP1A4, ATP1B1, ATP1B2, ATP1B3, FXYD2 catalyses a step that precedes the step catalysed by ABCC8, ABCC9, KCNA5, KCND3, KCNE1, KCNE2, KCNH2, KCNIP2, KCNJ11, KCNJ2, KCNJ3, KCNJ4, KCNJ5, KCNJ8, KCNK1, KCNQ1 [PMID 2430951, 2477373, 2559024, 2838329, 8798450, 8918259 and 64 more]; ALG10B, SNTA1, SNTB1, SNTB2; DLG1, SCN5A, SCNN1A, SCNN1B, SCNN1D, SCNN1G [PMID 1309946, 1325650, 2430951, 2477373, 2559024, 2838329 and 51 more]; SLC8A1 [PMID 1374913, 2430951, 2477373, 2559024, 2838329, 8021246 and 12 more].
Each of CACNA1C, CACNA2D2, CACNB1, TRPV5 catalyses a step that precedes the step catalysed by RYR2; SLC8A1 [PMID 1309948, 1374913, 2457808, 2844759, 5961668, 6218823 and 54 more].
Each of CACNA1G, CACNA1H catalyses a step that precedes the step catalysed by RYR2, SLC8A1.
Each of DLG1, SCN5A, SCNN1A, SCNN1B, SCNN1D, SCNN1G catalyses a step that precedes the step catalysed by ATP1A1, ATP1A2, ATP1A3, ATP1A4, ATP1B1, ATP1B2, ATP1B3, FXYD2 [PMID 1309946, 1325650, 2430951, 2477373, 2559024, 2838329 and 51 more]; HCN4.
HCN4 catalyses a step that precedes the step catalysed by ABCC8, ALG10B, DLG1, KCNA5, KCND3, KCNE1, KCNE2, KCNH2, KCNIP2, KCNJ2, KCNJ3, KCNJ4, KCNJ5, KCNJ8, KCNK1, KCNQ1, SCN5A, SCNN1A, SCNN1B, SCNN1D, SCNN1G, SLC8A1, SNTA1, SNTB1, SNTB2; ABCC9, KCNJ11 [PMID 9023774, 9230439, 9452476, 9831708, 10025409, 10219239 and 55 more].
SLC8A1 catalyses a step that precedes the step catalysed by ATP1A1, ATP1A2, ATP1A3, ATP1A4, ATP1B1, ATP1B2, ATP1B3, FXYD2 [PMID 1374913, 2430951, 2477373, 2559024, 2838329, 8021246 and 12 more]; CACNA1C, CACNA2D2, CACNB1, TRPV5 [PMID 1309948, 1374913, 2457808, 2844759, 5961668, 6218823 and 54 more]; CACNA1G, CACNA1H, HCN4.
Each of ABCC8, ABCC9, KCNA5, KCND3, KCNE1, KCNE2, KCNH2, KCNIP2, KCNJ11, KCNJ2, KCNJ3, KCNJ4, KCNJ5, KCNJ8, KCNK1, KCNQ1 controls transport of the chemical potassium(1+) [PMID 9023774, 9230439, 9452476, 9831708, 10025409, 10219239 and 51 more].
Each of ALG10B, DLG1 controls transport of the chemical potassium(1+).
Each of ATP1A1, ATP1A2, ATP1A3, ATP1A4, ATP1B1, ATP1B2, ATP1B3 controls transport of the chemical sodium(1+) [PMID 2430951, 2477373, 2559024, 2838329, 8798450, 8918259 and 7 more]; potassium(1+) [PMID 2430951, 2477373, 2559024, 2838329, 8798450, 8833915 and 10 more].
Each of CACNA1C, CACNA2D2 controls transport of the chemical calcium(2+) [PMID 1309948, 2457808, 2844759, 5961668, 6218823, 7641683 and 63 more].
Each of CACNA1G, CACNA1H controls transport of the chemical calcium(2+).
Each of CACNB1, TRPV5 controls transport of the chemical calcium(2+) [PMID 1309948, 2457808, 2844759, 5961668, 6218823, 8107964 and 49 more].
FXYD2 controls transport of the chemical potassium(1+), sodium(1+) [PMID 2430951, 2477373, 2559024, 2838329, 8798450, 8918259 and 7 more].
HCN4 controls transport of the chemical sodium(1+); potassium(1+) [PMID 9023774, 9230439, 9452476, 9831708, 10025409, 10219239 and 51 more].
RYR2 controls transport of the chemical calcium(2+) [PMID 2298749, 2321095, 2536303, 7588753, 8809036, 9395096 and 10 more].
Each of SCN5A, SCNN1A, SCNN1B, SCNN1D, SCNN1G controls transport of the chemical sodium(1+) [PMID 1309946, 1325650, 7720699, 8626462, 8987816, 9037075 and 38 more].
SLC8A1 controls transport of the chemical calcium(2+), sodium(1+) [PMID 1374913, 8021246, 12406570, 20298697, 26421717].
Each of SNTA1, SNTB1, SNTB2 controls transport of the chemical sodium(1+).
Found in complexes with one another: ATP1A1, ATP1A2, ATP1A3, ATP1A4, ATP1B1, ATP1B2, ATP1B3, FXYD2 [PMID 14681455, 18075585, 19542013, 21228272, 25772291, 35803952 and 1 more].
Found in complexes with one another: ABCC8, ABCC9, KCNJ11, KCNJ8 [PMID 9182806, 9382894, 9488482, 9831708, 10194514, 14681455 and 6 more].
Found in complexes with one another: SCN5A, SNTA1, SNTB1, SNTB2 [PMID 14681455, 19899002, 29068540].
Found in complexes with one another: ALG10B, KCNE2, KCNH2 [PMID 10219239, 14681455].
Found in complexes with one another: CACNA1C, CACNA2D2, CACNB1.
Found in complexes with one another: CACNA1G, CACNA1H.
Found in complexes with one another: DLG1, KCNA5.
Found in complexes with one another: KCND3, KCNIP2.
Found in complexes with one another: KCNE1, KCNQ1 [PMID 12623297, 14681455, 20974964, 25037568].
Found in complexes with one another: KCNJ2, KCNJ4.
Found in complexes with one another: KCNJ3, KCNJ5 [PMID 9478984, 9765280, 14681455].
Found in complexes with one another: TPM1, TPM2.

Genes (45): ABCC8, ABCC9, ALG10B, ATP1A1, ATP1A2, ATP1A3, ATP1A4, ATP1B1, ATP1B2, ATP1B3, CACNA1C, CACNA1G, CACNA1H, CACNA2D2, CACNB1, DLG1, FXYD2, HCN4, KCNA5, KCND3, KCNE1, KCNE2, KCNH2, KCNIP2, KCNJ11, KCNJ2, KCNJ3, KCNJ4, KCNJ5, KCNJ8, KCNK1, KCNQ1, RYR2, SCN5A, SCNN1A, SCNN1B, SCNN1D, SCNN1G, SLC8A1, SNTA1, SNTB1, SNTB2, TPM1, TPM2, TRPV5
Small molecules (3): calcium(2+); potassium(1+); sodium(1+)